The Role of Auxin-Cytokinin Antagonism in Plant-Pathogen Interactions
The Role of Auxin-Cytokinin Antagonism in Plant-Pathogen Interactions. Muhammad Naseem, et al. PLoS Pathog. 2012 Nov;8(11):e1003026. PMC3510258, F1

Pseudomonas syringae pv. tomato DC3000 (Pto) resides in the apoplast of adjacent Arabidopsis cells . Besides other substances, the apoplast also contains various sugars, ions, and free hormones cytokinin and auxin (green and light blue chemical structures). Pto injects effectors via TTSS (Type III secretion system) into the plant cell . This causes higher auxin accumulation in the cytoplasm. Auxin also diffuses directly from the apoplast or is taken into the cytoplasm by AUX1 (auxin influx transporter) . Excess of auxin releases ARF (auxin response factor) from AUX/IAA (auxin repressor) and keeps auxin responses derepressed . Auxin crosstalk enhances synergistically the JA pathway (gray boxes) at the level of JA biosynthesis and downstream signaling to enhance PDF1.2 (marker for JA/ET pathway ). Auxin represses the SA pathway (white boxes) to cause susceptibility of Arabidopsis against the infection of Pto . During the course of infection, Pto decreases the level of cytokinin (green structures in apoplast) . Cytokinins are perceived by AHKs (Arabidopsis histidine kinase) and transduced by a two-component phosphorelay system (yellow boxes); the signal of phosphorylation is transduced from receptor to AHPs (Arabidopsis histidine phosphotransfer protein) in the cytoplasm . Subsequently, type-B ARRs (positive regulator of cytokinin response) are phosphorylated, and they in turn activate the expression of type-A ARRs (repressor of cytokinin signaling) . Cytokinin activates the SA pathway (white boxes) at the level of TGA3 via type-B ARR2 in an NPR1-dependent manner . In a negative feedback loop, type-A ARRs also inhibit cytokinin responses . Cytokinin also inhibits auxin transport by keeping PIN1 auxin efflux transporters arrested and thus causes imbalance in auxin flux and distribution inside the tissue . Auxin and cytokinin, besides mutual inhibition, contribute differentially to the SA-JA/ET backbone of plant defense against pathogens .

Candidate Homo sapiens genes, from OCR of the figure and alias matching: ST8SIA4, CDKN2A, NPR1, MT-CO1, TMEM37
